TPTEP1 (Homo sapiens): relations recorded in Comparative Toxicogenomics Database

TPTEP1 is affected by (-)-epigallocatechin 3-gallate [PMID 22079256]; N,N-diethyl-m-toluamide [PMID 28991164]; benzo[a]pyrene [PMID 27901495]; cadmium atom [PMID 24376830]; fipronil [PMID 28991164]; methotrexate [PMID 25339124]; potassium chromate [PMID 22079256]; propofol [PMID 35238236]; raloxifene hydrochloride [PMID 14699072]; tamoxifen [PMID 14699072]; valproic acid [PMID 29154799].